Reaction: CMP + Mo-Molybdopterin + MocA <-> Enzyme-ligand complex (SABIO-RK)

Also curated for: Escherichia coli EC 2.7.7.76 molybdenum cofactor cytidylyltransferase (PMID 19542235).